HIF-dependent VHL pathways in oncogenesis
Ubiquitin Pathway in VHL Cancer Syndrome. Michael Ohh. Neoplasia. 2006 Aug;8(8):623-629. PMC1601944, Figure 1

HIF-dependent VHL pathways in oncogenesis (see text for details).

Text mining of the figure suggests these Homo sapiens genes: VHL, TGFA, EGFR, EPO, CDH1
